MNXR155591: Diacylglycerol kinase(20:5(5Z,8Z,11Z,14Z,17Z)/20:4(5Z,8Z,11Z,14Z))

Reaction: 1,2-Diacyl-sn-glycerol(20:5(5Z,8Z,11Z,14Z,17Z)/20:4(5Z,8Z,11Z,14Z)) + ATP = 1-5,8,11,14,17-eicosapentaenoyl-2-5,8,11,14-eicosatetraenoyl-sn-glycerol-3-phosphate + ADP
Not balanced or not checked.
Compounds:
- 1,2-Diacyl-sn-glycerol(20:5(5Z,8Z,11Z,14Z,17Z)/20:4(5Z,8Z,11Z,14Z)) (MNXM1091573; biggM:12dgr205n3204n6)
- ATP (MNXM3; chebi:30616), C10H12N5O13P3, charge -4, SMILES NC1=NC=NC2=C1N=CN2[C@@H]1O[C@H](COP(=O)([O-])OP(=O)([O-])OP(=O)([O-])[O-])[C@@H](O)[C@H]1O
- 1-5,8,11,14,17-eicosapentaenoyl-2-5,8,11,14-eicosatetraenoyl-sn-glycerol-3-phosphate (MNXM1093580; biggM:pa205n3204n6)
- ADP (MNXM40333; chebi:456216), C10H12N5O10P2, charge -3, SMILES NC1=NC=NC2=C1N=CN2[C@@H]1O[C@H](COP(=O)([O-])OP(=O)([O-])[O-])[C@@H](O)[C@H]1O

The same reaction in each source database:
- BiGG DAGK_EPA_ARA_c (Diacylglycerol kinase(20:5(5Z,8Z,11Z,14Z,17Z)/20:4(5Z,8Z,11Z,14Z))): ADP C10H12N5O10P2 + H+ + 1-5,8,11,14,17-eicosapentaenoyl-2-5,8,11,14-eicosatetraenoyl-sn-glycerol-3-phosphate = ATP C10H12N5O13P3 + 1,2-Diacyl-sn-glycerol(20:5(5Z,8Z,11Z,14Z,17Z)/20:4(5Z,8Z,11Z,14Z))
